ZRANB3: innate immunity interactions
Curated in InnateDB. Organism: Homo sapiens.

ZRANB3 interacts with CREB1 (physical association; ZRANB3 dna). chromatin immunoprecipitation array, lymphocyte, chronic myeloid leukemia cell line, PMID 18160048